Aflatoxin B1-exo-8,9-epoxide (cpd20840) in ModelSEED biochemistry

formula C17H12O7, charge 0, mass 328.0; SMILES COc1cc2c(c3oc(=O)c4c(c13)CCC4=O)[C@H]1[C@@H](O2)O[C@@H]2O[C@@H]21; InChIKey KHBXRZGALJGBPA-IRWJRLHMSA-N

Synonyms: 2,3-Epoxyaflatoxin B1

KEGG C19586

Formed in:
- NADPH + O2 + H+ + Aflatoxin B1 => H2O + NADP + Aflatoxin B1-exo-8,9-epoxide (rxn16245, EC 1.14.14.1)
- Aflatoxin B1 diol => H2O + Aflatoxin B1-exo-8,9-epoxide (rxn16247, EC 3.3.2.9)
Consumed in:
- GSH + Aflatoxin B1-exo-8,9-epoxide <=> Aflatoxin B1exo-8,9-epoxide-GSH (rxn16246, EC 2.5.1.18)